# 17beta-Hydroxy-2,17-dimethyl-5alpha-androst-1-en-3-one
KEGG compound C15012

Properties:
  Formula: C21H32O2
  Exact mass: 316.2402
  Mol weight: 316.4776

Cross-references:
  PubChem: 17396009
  ChEBI: 79535
  NIKKAJI: J2.791.532I
